Organism: Homo sapiens

Regulation collected from pathway and interaction resources:
ESR1 (Estrogen receptor) regulates transcription of [this gene product] [HOCOMOCO, HTRIdb, JASPAR, PAZAR, ReMap, DoRothEA confidence B; PMID 18414489]
FOXP3 (Forkhead box protein P3) regulates transcription of [this gene product] [HTRIdb; PMID 20554955]

Intercellular roles and location: intracellular

Target: ATXN7L1
Identifier: Q9ULK2
Protein name: Ataxin-7-like protein 1